MNXR193784: peroxidase

Reaction: uncyclized xanthommatin + 6 H2O = 2 3-hydroxy-L-kynurenine + 3 H2O2
Mass and charge balanced.
Compounds:
- uncyclized xanthommatin (MNXM1132833; metacycM:CPD-24273), C20H18N4O8, charge 0, SMILES NC1=C(C(=O)C[C@H]([NH3+])C(=O)[O-])C2=NC3=C(C(=O)C[C@H]([NH3+])C(=O)[O-])C=CC=C3OC2=CC1=O
- H2O (WATER; mnx:WATER), H2O, charge 0, SMILES [H]O[H]
- 3-hydroxy-L-kynurenine (MNXM728564; chebi:58125), C10H12N2O4, charge 0, SMILES NC1=C(O)C=CC=C1C(=O)C[C@H]([NH3+])C(=O)[O-]
- H2O2 (MNXM732620; chebi:16240), H2O2, charge 0, SMILES [H]OO[H]
EC numbers: 1.11.1.7 (peroxidase)

The same reaction in each source database:
- MetaCyc RXN-22274: 2 3-hydroxy-L-kynurenine + 3 hydrogen peroxide => uncyclized xanthommatin + 6 H2O
